Organisms with evidence: Oenococcus oeni
Source: MetaCyc

Reaction steps:
1. (S)-malate + H+ => (S)-lactate + CO2 (EC 4.1.1.101)
   enzyme: (S)-malate decarboxylase [Oenococcus oeni], encoded by mleA (Q48796); cofactors: NAD+, Mn2+; inhibited by ethanol (noncompetitive), (S)-lactate (noncompetitive)

Genes (1): mleA

The pathway described above is: L-malate degradation I

Identifier: PWY-7685
Synonyms: malolactic fermentation (misleading); (S)--malate degradation I
Pathway class: Acid Resistance; (S)-Malate Degradation
Expected taxonomic range: Lactobacillales
